Cobalamin synthase (cobS, b1992, UniProt P36561)

Organism: Escherichia coli K-12 MG1655
EC: 2.7.8.26
Location: Cell inner membrane; Multi-pass membrane protein
General function: Involved in cobalamin 5'-phosphate synthase activity
Specific function: Joins Ado-cobinamide-GDP and alpha-ribazole to generate adenosylcobalamin (Ado-cobalamin)

Pathways:
adenosylcobalamin salvage from cobinamide (PW001884)

Metabolites:
Adenosylcobalamin; Adenosylcobalamin 5'-phosphate; Adenosylcobinamide-GDP; Cob(I)alamin; GMP; Guanosine monophosphate; Hydrogen ion; N1-(5-Phospho-a-D-ribosyl)-5,6-dimethylbenzimidazole; N1-(alpha-D-ribosyl)-5,6-dimethyl-benzimidazole

Gene Ontology:
Function: catalytic activity; cobalamin 5'-phosphate synthase activity; phosphotransferase activity, for other substituted phosphate groups; transferase activity; transferase activity, transferring phosphorus-containing groups
Process: cobalamin biosynthetic process; metabolic process; nitrogen compound metabolic process; porphyrin biosynthetic process; porphyrin metabolic process; tetrapyrrole metabolic process

References:
PMID 9278503, PMID 15919996, PMID 16738553, PMID 9097040, PMID 7592411